Reaction: 4-Coumaryl alcohol <=> Caffeyl alcohol
KEGG reaction R06580

Equation
4-Coumaryl alcohol <=> Caffeyl alcohol

Compounds
- 4-Coumaryl alcohol (C02646, C9H10O2)
- Caffeyl alcohol (C12206, C9H10O3)

Substrate-product pairs
- 4-Coumaryl alcohol / Caffeyl alcohol (RC00046)

Pathways
- Phenylpropanoid biosynthesis (map00940)
- Biosynthesis of secondary metabolites (map01110)

Comment
- enzyme not yet characterized
